Type: synthetic organic

Targets:
1. CB1 receptor [CNR1] (agonist; pIC50 7.0; human; PMID 25921407)
2. CB2 receptor [CNR2] (agonist; pEC50 6.9; human; PMID 25921407)
3. programmed cell death 1 ligand 1 (inhibitor, inhibition; pIC50 7.7; human; PMID 28613862)
4. programmed cell death 1 ligand 1 (inhibitor, inhibition; pIC50 7.4; human; PMID 38348878)
5. programmed cell death 1 ligand 1 (inhibitor, inhibition; pIC50 7.0; human; PMID 38739112)

Ligand: BMS-202